paerucumarin biosynthesis protein PvcA (pvcA, PA2254)

Organism: Pseudomonas aeruginosa PAO1
Location: Cytoplasmic